Transport, Outer Membrane Porin in Escherichia coli BL21(DE3) (part 2 of 2)
Subsystem of iEC1356_Bl21DE3, a genome-scale metabolic model of Escherichia coli BL21(DE3). It holds 278 reactions and 7 genes.
The model file names no subsystems; reactions are grouped by the subsystem or pathway that their identifiers have in BiGG, VMH, KEGG or MetaCyc, so a group may be only a fragment of its pathway.

reaction | equation | compartment | EC | gene rule | PMID
3HPPtex: 3-hydroxypropionate transport via diffusion (extracellular to periplasm) | 3-Hydroxypropanoate [extracellular space] ⇌ 3-Hydroxypropanoate [periplasm] | several | - | ECD_RS07200 or ECD_RS04955 or ECD_RS11120 or ECD_RS01245 | -
DGSNtex: Deoxyguanosine transport via diffusion (extracellular to periplasm) | Deoxyguanosine [extracellular space] ⇌ Deoxyguanosine [periplasm] | several | - | ECD_RS01245 or ECD_RS04955 or ECD_RS07200 or ECD_RS11120 | -
UREAtex: Urea transport via diffusion (extracellular to periplasm) | Urea [extracellular space] ⇌ Urea [periplasm] | several | - | ECD_RS01245 or ECD_RS04955 or ECD_RS07200 or ECD_RS11120 | -
5DGLCNtex: 5-Dehydro-D-gluconate transport via diffusion (extracellular to periplasm) | 5-Dehydro-D-gluconate [extracellular space] ⇌ 5-Dehydro-D-gluconate [periplasm] | several | - | ECD_RS01245 or ECD_RS04955 or ECD_RS11120 or ECD_RS07200 | -
OCTAtex: Octanoate transport via diffusion (extracellular to periplasm) | Octanoate (n-C8:0) [extracellular space] ⇌ Octanoate (n-C8:0) [periplasm] | several | - | ECD_RS01245 or ECD_RS04955 or ECD_RS07200 or ECD_RS11120 | -
DALAtex: D-Alanine transport via diffusion (extracellular to periplasm) | D-Alanine [extracellular space] ⇌ D-Alanine [periplasm] | several | - | ECD_RS01245 or ECD_RS04955 or ECD_RS07200 or ECD_RS11120 | -
DAMPtex: DAMP transport via diffusion (extracellular to periplasm) | DAMP [extracellular space] ⇌ DAMP [periplasm] | several | - | ECD_RS01245 or ECD_RS04955 or ECD_RS07200 or ECD_RS11120 | -
GTPtex: GTP transport via diffusion (extracellular to periplasm) | GTP [extracellular space] ⇌ GTP [periplasm] | several | - | ECD_RS01245 or ECD_RS04955 or ECD_RS07200 or ECD_RS11120 | -
5MTRtex: 5-Methylthio-D-ribose transport via proton diffusion (extracellular to periplasm) | 5-Methylthio-D-ribose [extracellular space] ⇌ 5-Methylthio-D-ribose [periplasm] | several | - | ECD_RS07200 or ECD_RS04955 or ECD_RS11120 or ECD_RS01245 | -
DHAtex: Dihydroxyacetone transport via diffusion (extracellular to periplasm) | Dihydroxyacetone [extracellular space] ⇌ Dihydroxyacetone [periplasm] | several | - | ECD_RS01245 or ECD_RS04955 or ECD_RS07200 or ECD_RS11120 | -
PACALDtex: Phenethylacetaldehyde transport via diffusion (extracellular to periplasm) | Phenylacetaldehyde [extracellular space] ⇌ Phenylacetaldehyde [periplasm] | several | - | ECD_RS01245 or ECD_RS04955 or ECD_RS07200 or ECD_RS11120 | -
VALtex: L-valine transport via diffusion (extracellular to periplasm) | L-Valine [extracellular space] ⇌ L-Valine [periplasm] | several | - | ECD_RS01245 or ECD_RS04955 or ECD_RS07200 or ECD_RS11120 | -
UDPACGALtex: UDP-N-acetyl-D-galactosamine transport via diffusion (extracellular to periplasm) | UDP-N-acetyl-D-galactosamine [extracellular space] ⇌ UDP-N-acetyl-D-galactosamine [periplasm] | several | - | ECD_RS01245 or ECD_RS04955 or ECD_RS07200 or ECD_RS11120 | -
UDPGALtex: UDPgalactose transport via diffusion (extracellular to periplasm) | UDPgalactose [extracellular space] ⇌ UDPgalactose [periplasm] | several | - | ECD_RS01245 or ECD_RS04955 or ECD_RS07200 or ECD_RS11120 | -
HG2tex: Mercury (Hg+2) transport via diffusion (extracellular to periplasm) | Mercury charged 2 [extracellular space] ⇌ Mercury charged 2 [periplasm] | several | - | ECD_RS01245 or ECD_RS04955 or ECD_RS07200 or ECD_RS11120 | -
XANtex: Xanthine transport via diffusion (extracellular to periplasm) | Xanthine [extracellular space] ⇌ Xanthine [periplasm] | several | - | ECD_RS01245 or ECD_RS04955 or ECD_RS07200 or ECD_RS11120 | -
HIStex: L-histidine transport via diffusion (extracellular to periplasm) | L-Histidine [extracellular space] ⇌ L-Histidine [periplasm] | several | - | ECD_RS01245 or ECD_RS04955 or ECD_RS07200 or ECD_RS11120 | -
XMPtex: XMP transport via diffusion (extracellular to periplasm) | Xanthosine 5'-phosphate [extracellular space] ⇌ Xanthosine 5'-phosphate [periplasm] | several | - | ECD_RS01245 or ECD_RS04955 or ECD_RS07200 or ECD_RS11120 | -
THRPtex: Phospho-L-threonine transport via diffusion (extracellular to periplasm) | L-Threonine O-3-phosphate [extracellular space] ⇌ L-Threonine O-3-phosphate [periplasm] | several | - | ECD_RS01245 or ECD_RS04955 or ECD_RS07200 or ECD_RS11120 | -
XTSNtex: Xanthosine transport via diffusion (extracellular to periplasm) | Xanthosine [extracellular space] ⇌ Xanthosine [periplasm] | several | - | ECD_RS01245 or ECD_RS04955 or ECD_RS07200 or ECD_RS11120 | -
HXAtex: Hexanoate transport via diffusion (extracellular to periplasm) | Hexanoate (n-C6:0) [extracellular space] ⇌ Hexanoate (n-C6:0) [periplasm] | several | - | ECD_RS11120 or ECD_RS01245 or ECD_RS04955 or ECD_RS07200 | -
PEAMNtex: Phenethylamine transport via diffusion (extracellular to periplasm) | Phenethylamine [extracellular space] ⇌ Phenethylamine [periplasm] | several | - | ECD_RS01245 or ECD_RS04955 or ECD_RS07200 or ECD_RS11120 | -
Zn2tex: Zinc (Zn+2) transport via diffusion (extracellular to periplasm) | Zinc [extracellular space] ⇌ Zinc [periplasm] | several | - | ECD_RS01245 or ECD_RS04955 or ECD_RS07200 or ECD_RS11120 | -
ABUTtex: 4-aminobutyrate transport via diffusion (extracellular to periplasm) | 4-Aminobutanoate [extracellular space] ⇌ 4-Aminobutanoate [periplasm] | several | - | ECD_RS01245 or ECD_RS04955 or ECD_RS07200 or ECD_RS11120 | -
ACGAL1Ptex: N-acetyl-D-galactosamine 1-phosphate transport via diffusion (extracellular to periplasm) | N-Acetyl-D-galactosamine 1-phosphate [extracellular space] ⇌ N-Acetyl-D-galactosamine 1-phosphate [periplasm] | several | - | ECD_RS01245 or ECD_RS04955 or ECD_RS07200 or ECD_RS11120 | -
HOMtex: L-homoserine transport via diffusion (extracellular to periplasm) | L-Homoserine [extracellular space] ⇌ L-Homoserine [periplasm] | several | - | ECD_RS01245 or ECD_RS04955 or ECD_RS07200 or ECD_RS11120 | -
XYLUtex: L-xylulose transport via diffusion (extracellular to periplasm) | L-Xylulose [extracellular space] ⇌ L-Xylulose [periplasm] | several | - | ECD_RS01245 or ECD_RS04955 or ECD_RS07200 or ECD_RS11120 | -
ACGALtex: N-acetyl-D-galactosamine transport via diffusion (extracellular to periplasm) | N-Acetyl-D-galactosamine [extracellular space] ⇌ N-Acetyl-D-galactosamine [periplasm] | several | - | ECD_RS01245 or ECD_RS04955 or ECD_RS07200 or ECD_RS11120 | -
HYXNtex: Hypoxanthine transport via diffusion (extracellular to periplasm) | Hypoxanthine [extracellular space] ⇌ Hypoxanthine [periplasm] | several | - | ECD_RS01245 or ECD_RS04955 or ECD_RS07200 or ECD_RS11120 | -
ACGAM1Ptex: N-acetyl-D-glucosamine 1-phosphate transport via diffusion (extracellular to periplasm) | N-Acetyl-D-glucosamine 1-phosphate [extracellular space] ⇌ N-Acetyl-D-glucosamine 1-phosphate [periplasm] | several | - | ECD_RS01245 or ECD_RS04955 or ECD_RS07200 or ECD_RS11120 | -
DMSOtex: Dimethyl sulfoxide transport via diffusion (extracellular to periplasm) | Dimethyl sulfoxide [extracellular space] ⇌ Dimethyl sulfoxide [periplasm] | several | - | ECD_RS01245 or ECD_RS04955 or ECD_RS07200 or ECD_RS11120 | -
Htex: Proton transport via diffusion (extracellular to periplasm) | H+ [extracellular space] ⇌ H+ [periplasm] | several | - | ECD_RS04955 or ECD_RS07200 or ECD_RS11120 or ECD_RS01245 | -
ACGAtex: N-Acetyl-D-glucosamine transport via diffusion (extracellular to periplasm) | N-Acetyl-D-glucosamine [extracellular space] ⇌ N-Acetyl-D-glucosamine [periplasm] | several | - | ECD_RS01245 or ECD_RS04955 or ECD_RS07200 or ECD_RS11120 | -
HPPPNtex: 3-(3-hydroxyphenyl)propionate transport via diffusion (extracellular to periplasm) | 3-(3-hydroxy-phenyl)propionate [extracellular space] ⇌ 3-(3-hydroxy-phenyl)propionate [periplasm] | several | - | ECD_RS04955 or ECD_RS07200 or ECD_RS11120 or ECD_RS01245 | -
XYLtex: D-xylose transport via diffusion (extracellular to periplasm) | D-Xylose [extracellular space] ⇌ D-Xylose [periplasm] | several | - | ECD_RS01245 or ECD_RS04955 or ECD_RS07200 or ECD_RS11120 | -
ACACtex: Acetoacetate transport via diffusion (extracellular to periplasm) | Acetoacetate [extracellular space] ⇌ Acetoacetate [periplasm] | several | - | ECD_RS01245 or ECD_RS04955 or ECD_RS07200 or ECD_RS11120 | -
DIMPtex: DIMP transport via diffusion (extracellular to periplasm) | DIMP C10H12N4O7P [extracellular space] ⇌ DIMP C10H12N4O7P [periplasm] | several | - | ECD_RS01245 or ECD_RS04955 or ECD_RS07200 or ECD_RS11120 | -
ACALDtex: Acetaldehyde transport via diffusion (extracellular to periplasm) | Acetaldehyde [extracellular space] ⇌ Acetaldehyde [periplasm] | several | - | ECD_RS01245 or ECD_RS04955 or ECD_RS07200 or ECD_RS11120 | -
DMStex: Dimethyl sulfide transport via diffusion (extracellular to periplasm) | Dimethyl sulfide [extracellular space] ⇌ Dimethyl sulfide [periplasm] | several | - | ECD_RS01245 or ECD_RS04955 or ECD_RS07200 or ECD_RS11120 | -
DOPAtex: Dopamine transport via diffusion (extracellular to periplasm) | Dopamine [extracellular space] ⇌ Dopamine [periplasm] | several | - | ECD_RS01245 or ECD_RS04955 or ECD_RS07200 or ECD_RS11120 | -
DOXRBCNtex: Doxorubicin transport via diffusion (extracellular to periplasm) | Doxorubicin [extracellular space] ⇌ Doxorubicin [periplasm] | several | - | ECD_RS07200 or ECD_RS11120 or ECD_RS04955 or ECD_RS01245 | -
ACMANAtex: N-acetyl-D-mannosamine transport via diffusion (extracellular to periplasm) | N-Acetyl-D-mannosamine [extracellular space] ⇌ N-Acetyl-D-mannosamine [periplasm] | several | - | ECD_RS01245 or ECD_RS04955 or ECD_RS07200 or ECD_RS11120 | -
ACMUMtex: N-acetylmuramate transport via diffusion (extracellular to periplasm) | N-Acetylmuramate [extracellular space] → N-Acetylmuramate [periplasm] | several | - | ECD_RS01245 or ECD_RS04955 or ECD_RS07200 or ECD_RS11120 | -
DINStex: Deoxyinosine transport via diffusion (extracellular to periplasm) | Deoxyinosine [extracellular space] ⇌ Deoxyinosine [periplasm] | several | - | ECD_RS01245 or ECD_RS04955 or ECD_RS07200 or ECD_RS11120 | -
FORtex: Formate transport via diffusion (extracellular to periplasm) | Formate [extracellular space] ⇌ Formate [periplasm] | several | - | ECD_RS01245 or ECD_RS04955 or ECD_RS07200 or ECD_RS11120 | -
ARGtex: L-arginine transport via diffusion (extracellular to periplasm) | L-Arginine [extracellular space] ⇌ L-Arginine [periplasm] | several | - | ECD_RS01245 or ECD_RS04955 or ECD_RS07200 or ECD_RS11120 | -
R5Ptex: Ribose 5-phosphate transport via diffusion (extracellular to periplasm) | Alpha-D-Ribose 5-phosphate [extracellular space] ⇌ Alpha-D-Ribose 5-phosphate [periplasm] | several | - | ECD_RS01245 or ECD_RS04955 or ECD_RS07200 or ECD_RS11120 | -
IDONtex: L-idonate transport via diffusion (extracellular to periplasm) | L-Idonate [extracellular space] ⇌ L-Idonate [periplasm] | several | - | ECD_RS01245 or ECD_RS04955 or ECD_RS07200 or ECD_RS11120 | -
DSERtex: D-serine transport via diffusion (extracellular to periplasm) | D-Serine [extracellular space] ⇌ D-Serine [periplasm] | several | - | ECD_RS01245 or ECD_RS04955 or ECD_RS07200 or ECD_RS11120 | -
DTMPtex: DTMP transport via diffusion (extracellular to periplasm) | DTMP [extracellular space] ⇌ DTMP [periplasm] | several | - | ECD_RS01245 or ECD_RS04955 or ECD_RS07200 or ECD_RS11120 | -
ASCBtex: L-ascorbate transport via diffusion (extracellular to periplasm) | L-Ascorbate [extracellular space] ⇌ L-Ascorbate [periplasm] | several | - | ECD_RS01245 or ECD_RS04955 or ECD_RS07200 or ECD_RS11120 | -
LEUtex: L-leucine transport via diffusion (extracellular to periplasm) | L-Leucine [extracellular space] ⇌ L-Leucine [periplasm] | several | - | ECD_RS01245 or ECD_RS04955 or ECD_RS07200 or ECD_RS11120 | -
FRULYStex: Fructoselysine transporter via diffusion (extracellular) | Fructoselysine [extracellular space] ⇌ Fructoselysine [periplasm] | several | - | ECD_RS01245 or ECD_RS04955 or ECD_RS07200 or ECD_RS11120 | -
FRUURtex: D-fructuronate transport via diffusion (extracellular) | D-Fructuronate [extracellular space] ⇌ D-Fructuronate [periplasm] | several | - | ECD_RS01245 or ECD_RS04955 or ECD_RS07200 or ECD_RS11120 | -
FRUtex: D-fructose transport via diffusion (extracellular to periplasm) | D-Fructose [extracellular space] ⇌ D-Fructose [periplasm] | several | - | ECD_RS01245 or ECD_RS04955 or ECD_RS07200 or ECD_RS11120 | -
ASNtex: L-asparagine transport via diffusion (extracellular to periplasm) | L-Asparagine [extracellular space] ⇌ L-Asparagine [periplasm] | several | - | ECD_RS01245 or ECD_RS04955 or ECD_RS07200 or ECD_RS11120 | -
ASO3tex: Arsenite transport via diffusion (extracellular to periplasm) | Arsenite [extracellular space] ⇌ Arsenite [periplasm] | several | - | ECD_RS01245 or ECD_RS04955 or ECD_RS07200 or ECD_RS11120 | -
FUCtex: L-fucose transport via diffusion (extracellular to periplasm) | L-Fucose [extracellular space] ⇌ L-Fucose [periplasm] | several | - | ECD_RS01245 or ECD_RS04955 or ECD_RS07200 or ECD_RS11120 | -
RIBtex: Ribose transport via diffusion (extracellular to periplasm) | D-Ribose [extracellular space] ⇌ D-Ribose [periplasm] | several | - | ECD_RS01245 or ECD_RS04955 or ECD_RS07200 or ECD_RS11120 | -
RMNtex: L-rhamnose transport via diffusion (extracellular to periplasm) | L-Rhamnose [extracellular space] ⇌ L-Rhamnose [periplasm] | several | - | ECD_RS11120 or ECD_RS01245 or ECD_RS04955 or ECD_RS07200 | -
DUMPtex: DUMP transport via diffusion (extracellular to periplasm) | DUMP [extracellular space] ⇌ DUMP [periplasm] | several | - | ECD_RS01245 or ECD_RS04955 or ECD_RS07200 or ECD_RS11120 | -
ILEtex: L-isoleucine transport via diffusion (extracellular to periplasm) | L-Isoleucine [extracellular space] ⇌ L-Isoleucine [periplasm] | several | - | ECD_RS01245 or ECD_RS04955 or ECD_RS07200 or ECD_RS11120 | -
IMPtex: IMP transport via diffusion (extracellular to periplasm) | IMP [extracellular space] ⇌ IMP [periplasm] | several | - | ECD_RS01245 or ECD_RS04955 or ECD_RS07200 or ECD_RS11120 | -
INDOLEtex: Indole transport via diffusion (extracellular to periplasm) | Indole [extracellular space] ⇌ Indole [periplasm] | several | - | ECD_RS01245 or ECD_RS04955 or ECD_RS07200 or ECD_RS11120 | -
L_LACtex_copy2: L-lactate transport via diffusion (extracellular to periplasm) | L-Lactate [extracellular space] ⇌ L-Lactate [periplasm] | several | - | ECD_RS01245 or ECD_RS04955 or ECD_RS07200 or ECD_RS11120 | -
L_LACtex_copy1: L-lactate transport via diffusion (extracellular to periplasm) | L-Lactate [extracellular space] ⇌ L-Lactate [periplasm] | several | - | ECD_RS04955 or ECD_RS07200 or ECD_RS11120 or ECD_RS01245 | -
INSTtex: Inositol transport via diffusion (extracellular to periplasm) | Myo-Inositol [extracellular space] ⇌ Myo-Inositol [periplasm] | several | - | ECD_RS01245 or ECD_RS04955 or ECD_RS07200 or ECD_RS11120 | -
ACSERtex: O-Acetyl-L-serine transport via diffusion (extracellular to periplasm) | O-Acetyl-L-serine [extracellular space] ⇌ O-Acetyl-L-serine [periplasm] | several | - | ECD_RS07200 or ECD_RS11120 or ECD_RS01245 or ECD_RS04955 | -
ISETACtex: Isethionate transport via diffusion (extracellular to periplasm) | Isethionic acid [extracellular space] ⇌ Isethionic acid [periplasm] | several | - | ECD_RS01245 or ECD_RS04955 or ECD_RS07200 or ECD_RS11120 | -
PHEtex: L-phenylalanine transport via diffusion (extracellular to periplasm) | L-Phenylalanine [extracellular space] ⇌ L-Phenylalanine [periplasm] | several | - | ECD_RS01245 or ECD_RS04955 or ECD_RS07200 or ECD_RS11120 | -
ACtex: Acetate transport via diffusion (extracellular to periplasm) | Acetate [extracellular space] ⇌ Acetate [periplasm] | several | - | ECD_RS01245 or ECD_RS04955 or ECD_RS07200 or ECD_RS11120 | -
PItex: Phosphate transport via diffusion (extracellular to periplasm) | Phosphate [extracellular space] ⇌ Phosphate [periplasm] | several | - | ECD_RS01245 or ECD_RS04955 or ECD_RS07200 or ECD_RS11120 | -
FUMtex: Fumarate transport via diffusion (extracellular to periplasm) | Fumarate [extracellular space] ⇌ Fumarate [periplasm] | several | - | ECD_RS01245 or ECD_RS04955 or ECD_RS07200 or ECD_RS11120 | -
FUSAtex: Fusidic acid transport via diffusion (extracellular to periplasm) | Fusidic acid [extracellular space] ⇌ Fusidic acid [periplasm] | several | - | ECD_RS07200 or ECD_RS11120 or ECD_RS04955 or ECD_RS01245 | -
MELIBtex: Melibiose transport via diffusion (extracellular to periplasm) | Melibiose [extracellular space] ⇌ Melibiose [periplasm] | several | - | ECD_RS01245 or ECD_RS04955 or ECD_RS07200 or ECD_RS11120 | -
MEOHtex: Methanol transport via diffusion (extracellular to periplasm) | Methanol [extracellular space] ⇌ Methanol [periplasm] | several | - | ECD_RS07200 or ECD_RS04955 or ECD_RS11120 or ECD_RS01245 | -
G1Ptex: D-glucose 1-phosphate transport via diffusion | D-Glucose 1-phosphate [extracellular space] ⇌ D-Glucose 1-phosphate [periplasm] | several | - | ECD_RS01245 or ECD_RS04955 or ECD_RS07200 or ECD_RS11120 | -
CLBtex: Cellobiose transport transport via diffusion extracellular to periplasm | Cellobiose [extracellular space] ⇌ Cellobiose [periplasm] | several | - | ECD_RS01245 or ECD_RS04955 or ECD_RS07200 or ECD_RS11120 | -
ETHAtex: Ethanolamine transport via diffusion (extracellular) | Ethanolamine [extracellular space] ⇌ Ethanolamine [periplasm] | several | - | ECD_RS01245 or ECD_RS04955 or ECD_RS07200 or ECD_RS11120 | -
ADEtex: Adenine transport via diffusion (extracellular to periplasm) | Adenine [extracellular space] ⇌ Adenine [periplasm] | several | - | ECD_RS01245 or ECD_RS04955 or ECD_RS07200 or ECD_RS11120 | -
SALCNtex: Salicin transport transport via diffusion extracellular to periplasm | Salicin [extracellular space] ⇌ Salicin [periplasm] | several | - | ECD_RS01245 or ECD_RS04955 or ECD_RS07200 or ECD_RS11120 | -
RAFFtex: Raffinose transport transport via diffusion extracellular to periplasm | Raffinose [extracellular space] ⇌ Raffinose [periplasm] | several | - | ECD_RS01245 or ECD_RS04955 or ECD_RS07200 or ECD_RS11120 | -
GALAMtex: D Galactosamine transport transport via diffusion extracellular to periplasm | D Galactosamine [extracellular space] ⇌ D Galactosamine [periplasm] | several | - | ECD_RS01245 or ECD_RS04955 or ECD_RS07200 or ECD_RS11120 | -
Ktex: Potassium transport via diffusion (extracellular to periplasm) | Potassium [extracellular space] ⇌ Potassium [periplasm] | several | - | ECD_RS01245 or ECD_RS04955 or ECD_RS07200 or ECD_RS11120 | -
METDtex: D-methionine transport via diffusion (extracellular to periplasm) | D-Methionine [extracellular space] ⇌ D-Methionine [periplasm] | several | - | ECD_RS01245 or ECD_RS04955 or ECD_RS07200 or ECD_RS11120 | -
METSOX1tex: L-methionine S-oxide diffusion (extracellular) | L-Methionine Sulfoxide [extracellular space] ⇌ L-Methionine Sulfoxide [periplasm] | several | - | ECD_RS01245 or ECD_RS04955 or ECD_RS07200 or ECD_RS11120 | -
ASPtex: L-aspartate transport via diffusion (extracellular to periplasm) | L-Aspartate [extracellular space] ⇌ L-Aspartate [periplasm] | several | - | ECD_RS01245 or ECD_RS04955 or ECD_RS07200 or ECD_RS11120 | -
METSOX2tex: L-methionine R-oxide diffusion (extracellular) | L-methionine-R-sulfoxide [extracellular space] ⇌ L-methionine-R-sulfoxide [periplasm] | several | - | ECD_RS01245 or ECD_RS04955 or ECD_RS07200 or ECD_RS11120 | -
G3PCtex: Glycero-3-phosphocholine transport via diffusion (extracellular to periplasm) | Sn-Glycero-3-phosphocholine [extracellular space] ⇌ Sn-Glycero-3-phosphocholine [periplasm] | several | - | ECD_RS01245 or ECD_RS04955 or ECD_RS07200 or ECD_RS11120 | -
MG2tex: Magnesium (Mg+2) transport via diffusion (extracellular to periplasm) | Magnesium [extracellular space] ⇌ Magnesium [periplasm] | several | - | ECD_RS01245 or ECD_RS04955 or ECD_RS07200 or ECD_RS11120 | -
BALAtex: Beta-alanine transport via diffusion (extracellular to periplasm) | Beta-Alanine [extracellular space] ⇌ Beta-Alanine [periplasm] | several | - | ECD_RS01245 or ECD_RS04955 or ECD_RS07200 or ECD_RS11120 | -
3hoxpactex: 3 hydroxyphenylacetic acid transport via diffusion extracellular to periplasm | 3 Hydroxyphenylacetic acid [extracellular space] ⇌ 3 Hydroxyphenylacetic acid [periplasm] | several | - | ECD_RS01245 or ECD_RS04955 or ECD_RS07200 or ECD_RS11120 | -
G3PEtex: Glycero-3-phosphoethanolamine transport via diffusion (extracellular to periplasm) | Sn-Glycero-3-phosphoethanolamine [extracellular space] ⇌ Sn-Glycero-3-phosphoethanolamine [periplasm] | several | - | ECD_RS04955 or ECD_RS07200 or ECD_RS11120 or ECD_RS01245 | -
AGMtex: Agmatine transport via diffusion (extracellular to periplasm) | Agmatine [extracellular space] ⇌ Agmatine [periplasm] | several | - | ECD_RS01245 or ECD_RS04955 or ECD_RS07200 or ECD_RS11120 | -
4hoxpactex: 4 hydroxyphenylacetate transport via diffusion extracellular to periplasm | 4 Hydroxyphenylacetic acid [extracellular space] ⇌ 4 Hydroxyphenylacetic acid [periplasm] | several | - | ECD_RS01245 or ECD_RS04955 or ECD_RS07200 or ECD_RS11120 | -
ETHSO3tex: Ethanesulfonate transport via diffusion (extracellular to periplasm) | Ethanesulfonate [extracellular space] ⇌ Ethanesulfonate [periplasm] | several | - | ECD_RS01245 or ECD_RS04955 or ECD_RS07200 or ECD_RS11120 | -
LALADGLUtex: L-alanyl-D-glutamate transport via diffusion (extracellular to periplasm) | L-alanine-D-glutamate [extracellular space] ⇌ L-alanine-D-glutamate [periplasm] | several | - | ECD_RS11120 or ECD_RS07200 or ECD_RS01245 or ECD_RS04955 | -
LALALGLUtex: L-alanyl-L-glutamate transport via diffusion (extracellular to periplasm) | L-alanine-L-glutamate [extracellular space] ⇌ L-alanine-L-glutamate [periplasm] | several | - | ECD_RS11120 or ECD_RS07200 or ECD_RS01245 or ECD_RS04955 | -
LCTStex: Lactose transport via diffusion (extracellular to periplasm) | Lactose [extracellular space] ⇌ Lactose [periplasm] | several | - | ECD_RS01245 or ECD_RS04955 or ECD_RS07200 or ECD_RS11120 | -
ETOHtex: Ethanol transport via diffusion (extracellular to periplasm) | Ethanol [extracellular space] ⇌ Ethanol [periplasm] | several | - | ECD_RS01245 or ECD_RS04955 or ECD_RS07200 or ECD_RS11120 | -
F6Ptex: Fructose 6-phosphate transport via diffusion (extracellular to periplasm) | D-Fructose 6-phosphate [extracellular space] ⇌ D-Fructose 6-phosphate [periplasm] | several | - | ECD_RS01245 or ECD_RS04955 or ECD_RS07200 or ECD_RS11120 | -
LIPOtex: Lipoate transport via diffusion (extracellular to periplasm) | Lipoate [extracellular space] ⇌ Lipoate [periplasm] | several | - | ECD_RS07200 or ECD_RS11120 or ECD_RS04955 or ECD_RS01245 | -
H2Otex: H2O transport via diffusion (extracellular to periplasm) | H2O [extracellular space] ⇌ H2O [periplasm] | several | - | ECD_RS05095 or ompL or ECD_RS11120 or ECD_RS01245 or ECD_RS06930 or ECD_RS07200 or ECD_RS04955 (can also be spontaneous) | -
PNTOtex: Pantothenate transport via diffusion (extracellular to periplasm) | (R)-Pantothenate [extracellular space] ⇌ (R)-Pantothenate [periplasm] | several | - | ECD_RS01245 or ECD_RS04955 or ECD_RS07200 or ECD_RS11120 | -
AKGtex: Alpha-ketoglutarate transport via diffusion (extracellular to periplasm) | 2-Oxoglutarate [extracellular space] ⇌ 2-Oxoglutarate [periplasm] | several | - | ECD_RS01245 or ECD_RS04955 or ECD_RS07200 or ECD_RS11120 | -
PPALtex: Propanal transport via diffusion (extracellular to periplasm) | Propanal [extracellular space] ⇌ Propanal [periplasm] | several | - | ECD_RS01245 or ECD_RS04955 or ECD_RS07200 or ECD_RS11120 | -
ALAALAtex: D-alanyl-D-alanine (DalaDala) transport via diffusion (extracellular to periplasm) | D-Alanyl-D-alanine [extracellular space] ⇌ D-Alanyl-D-alanine [periplasm] | several | - | ECD_RS01245 or ECD_RS04955 or ECD_RS07200 or ECD_RS11120 | -
PPAtex: Propionate transport via diffusion | Propionate (n-C3:0) [extracellular space] ⇌ Propionate (n-C3:0) [periplasm] | several | - | ECD_RS07200 or ECD_RS04955 or ECD_RS11120 or ECD_RS01245 | -
ALAtex: L-alanine transport via diffusion (extracellular to periplasm) | L-Alanine [extracellular space] ⇌ L-Alanine [periplasm] | several | - | ECD_RS01245 or ECD_RS04955 or ECD_RS07200 or ECD_RS11120 | -
FALDtex: Formaldehyde transport via diffusion (extracellular to periplasm) | Formaldehyde [extracellular space] ⇌ Formaldehyde [periplasm] | several | - | ECD_RS01245 or ECD_RS04955 or ECD_RS07200 or ECD_RS11120 | -
PPPNtex: 3-phenylpropionate transport via diffusion (extracellular to periplasm) | Phenylpropanoate [extracellular space] ⇌ Phenylpropanoate [periplasm] | several | - | ECD_RS01245 or ECD_RS04955 or ECD_RS07200 or ECD_RS11120 | -
PPTtex: Phosphonate transport via diffusion (extracellular to periplasm) | Phosphonate [extracellular space] ⇌ Phosphonate [periplasm] | several | - | ECD_RS01245 or ECD_RS04955 or ECD_RS07200 or ECD_RS11120 | -
ALLTNtex: Allantoin transport via diffusion (extracellular to periplasm) | Allantoin [extracellular space] ⇌ Allantoin [periplasm] | several | - | ECD_RS01245 or ECD_RS04955 or ECD_RS07200 or ECD_RS11120 | -
ALLtex: Allose transport via diffusion (extracellular to periplasm) | D-Allose [extracellular space] ⇌ D-Allose [periplasm] | several | - | ECD_RS01245 or ECD_RS04955 or ECD_RS07200 or ECD_RS11120 | -
PROGLYtex: L-Prolinylglycine transport via diffusion (extracellular to periplasm) | L-Prolinylglycine [extracellular space] ⇌ L-Prolinylglycine [periplasm] | several | - | ECD_RS01245 or ECD_RS04955 or ECD_RS07200 or ECD_RS11120 | -
FE2tex: Iron (II) transport via diffusion (extracellular to periplasm) | Fe2+ [extracellular space] ⇌ Fe2+ [periplasm] | several | - | ECD_RS01245 or ECD_RS04955 or ECD_RS07200 or ECD_RS11120 | -
PROtex: L-proline transport via diffusion (extracellular to periplasm) | L-Proline [extracellular space] ⇌ L-Proline [periplasm] | several | - | ECD_RS07200 or ECD_RS11120 or ECD_RS01245 or ECD_RS04955 | -
PSCLYStex: Psicoselysine transporter via diffusion (extracellular) | Psicoselysine [extracellular space] ⇌ Psicoselysine [periplasm] | several | - | ECD_RS11120 or ECD_RS07200 or ECD_RS01245 or ECD_RS04955 | -
AMPtex: AMP transport via diffusion (extracellular to periplasm) | AMP [extracellular space] ⇌ AMP [periplasm] | several | - | ECD_RS11120 or ECD_RS04955 or ECD_RS07200 or ECD_RS01245 | -
ANHGMtex: GlcNAc-anhMurNAc transport via diffusion (extracellular to periplasm) | N-Acetyl-D-glucosamine(anhydrous)N-Acetylmuramic acid [extracellular space] ⇌ N-Acetyl-D-glucosamine(anhydrous)N-Acetylmuramic acid [periplasm] | several | - | ECD_RS01245 or ECD_RS04955 or ECD_RS07200 or ECD_RS11120 | -
PSERtex: Phospho-L-serine transport via diffusion (extracellular to periplasm) | O-Phospho-L-serine [extracellular space] ⇌ O-Phospho-L-serine [periplasm] | several | - | ECD_RS01245 or ECD_RS04955 or ECD_RS07200 or ECD_RS11120 | -
LYStex: L-lysine transport via diffusion (extracellular to periplasm) | L-Lysine [extracellular space] ⇌ L-Lysine [periplasm] | several | - | ECD_RS01245 or ECD_RS04955 or ECD_RS07200 or ECD_RS11120 | -
FE3tex: Iron (III) transport via diffusion (extracellular to periplasm) | Iron (Fe3+) [extracellular space] ⇌ Iron (Fe3+) [periplasm] | several | - | ECD_RS01245 or ECD_RS04955 or ECD_RS07200 or ECD_RS11120 | -
LYXtex: L-Lyxose transport via diffusion (extracellular to periplasm) | L-Lyxose [extracellular space] ⇌ L-Lyxose [periplasm] | several | - | ECD_RS01245 or ECD_RS04955 or ECD_RS07200 or ECD_RS11120 | -
MALDtex: D-Malate transport via diffusion (extracellular to periplasm) | D-Malate [extracellular space] ⇌ D-Malate [periplasm] | several | - | ECD_RS11120 or ECD_RS07200 or ECD_RS01245 or ECD_RS04955 | -
DARBtex: D-arabinose transport via diffusion (extracellular to periplasm) | D Arabinose [extracellular space] ⇌ D Arabinose [periplasm] | several | - | ECD_RS01245 or ECD_RS04955 or ECD_RS07200 or ECD_RS11120 | -
PTRCtex: Putrescine transport via diffusion (extracellular to periplasm) | Putrescine [extracellular space] ⇌ Putrescine [periplasm] | several | - | ECD_RS01245 or ECD_RS04955 or ECD_RS07200 or ECD_RS11120 | -
PYDAMtex: Pyridoxamine transport via diffusion (extracellular) | Pyridoxamine [extracellular space] ⇌ Pyridoxamine [periplasm] | several | - | ECD_RS11120 or ECD_RS04955 or ECD_RS07200 or ECD_RS01245 | -
MALtex: Malate transport via diffusion (extracellular to periplasm) | L-Malate [extracellular space] ⇌ L-Malate [periplasm] | several | - | ECD_RS01245 or ECD_RS04955 or ECD_RS07200 or ECD_RS11120 | -
PYDXNtex: Pyridoxine transport via diffusion (extracellular) | Pyridoxine [extracellular space] ⇌ Pyridoxine [periplasm] | several | - | ECD_RS11120 or ECD_RS04955 or ECD_RS07200 or ECD_RS01245 | -
MAN6Ptex: Mannose 6-phosphate transport via diffusion (extracellular to periplasm) | D-Mannose 6-phosphate [extracellular space] ⇌ D-Mannose 6-phosphate [periplasm] | several | - | ECD_RS01245 or ECD_RS04955 or ECD_RS07200 or ECD_RS11120 | -
ARBTtex: Arbutin transport via diffusion (extracellular to periplasm) | Arbutin [extracellular space] → Arbutin [periplasm] | several | - | ECD_RS11120 or ECD_RS07200 or ECD_RS01245 or ECD_RS04955 | -
PYDXtex: Pyridoxal transport via diffusion (extracellular) | Pyridoxal [extracellular space] ⇌ Pyridoxal [periplasm] | several | - | ECD_RS11120 or ECD_RS04955 or ECD_RS07200 or ECD_RS01245 | -
MANGLYCtex: 2-O-alpha-mannosyl-D-glycerate transport via diffusion (extracellular to periplasm) | 2(alpha-D-Mannosyl)-D-glycerate [extracellular space] ⇌ 2(alpha-D-Mannosyl)-D-glycerate [periplasm] | several | - | ECD_RS01245 or ECD_RS04955 or ECD_RS07200 or ECD_RS11120 | -
ARBtex: L-arabinose transport via diffusion (extracellular to periplasm) | L-Arabinose [extracellular space] ⇌ L-Arabinose [periplasm] | several | - | ECD_RS01245 or ECD_RS04955 or ECD_RS07200 or ECD_RS11120 | -
MANtex: D-mannose transport via diffusion (extracellular to periplasm) | D-Mannose [extracellular space] ⇌ D-Mannose [periplasm] | several | - | ECD_RS01245 or ECD_RS04955 or ECD_RS07200 or ECD_RS11120 | -
PYRtex: Pyruvate transport via diffusion (extracellular to periplasm) | Pyruvate [extracellular space] ⇌ Pyruvate [periplasm] | several | - | ECD_RS01245 or ECD_RS04955 or ECD_RS07200 or ECD_RS11120 | -
QUIN2tex: Quinate transport via diffusion (extracellular to periplasm) | Quinate [extracellular space] ⇌ Quinate [periplasm] | several | - | ECD_RS11120 or ECD_RS07200 or ECD_RS01245 or ECD_RS04955 | -